Urea degradation in Psychrobacter cryohalolentis (strain ATCC BAA-1226 / DSM 17306 / VKM B-2378 / K5)

Class: Nitrogen metabolism

Sub-pathway: CO(2) and NH(3) from urea (urease route)
Step 1 of 1: Urease subunit gamma 1, gene ureA1 (Pcryo_0880), UniProt Q1QCE2, EC 3.5.1.5
  urea + 2 H2O + H(+) = hydrogencarbonate + 2 NH4(+) [RHEA:20557]
  Location: Cytoplasm
  Evidence for the pathway: by sequence model
Step 1 of 1: Urease subunit gamma 2, gene ureA2 (Pcryo_0988), UniProt Q1QC34, EC 3.5.1.5
  urea + 2 H2O + H(+) = hydrogencarbonate + 2 NH4(+) [RHEA:20557]
  Location: Cytoplasm
  Evidence for the pathway: by sequence model
Step 1 of 1: Urease subunit beta, gene ureB (Pcryo_0881), UniProt Q1QCE1, EC 3.5.1.5
  urea + 2 H2O + H(+) = hydrogencarbonate + 2 NH4(+) [RHEA:20557]
  Location: Cytoplasm
  Evidence for the pathway: by sequence model
Step 1 of 1: Urease subunit alpha 1, gene ureC1 (Pcryo_0882), UniProt Q1QCE0, EC 3.5.1.5
  urea + 2 H2O + H(+) = hydrogencarbonate + 2 NH4(+) [RHEA:20557]
  Cofactors: Ni cation
  Location: Cytoplasm
  Evidence for the pathway: by sequence model
Step 1 of 1: Urease subunit alpha 2, gene ureC2 (Pcryo_0986), UniProt Q1QC36, EC 3.5.1.5
  urea + 2 H2O + H(+) = hydrogencarbonate + 2 NH4(+) [RHEA:20557]
  Cofactors: Ni cation
  Location: Cytoplasm
  Evidence for the pathway: by sequence model
